One subsystem of iUTI89_1310, a genome-scale metabolic model of Escherichia coli UTI89: 12 reactions and 13 genes.

reaction | equation | compartment | EC | gene rule | PMID
Glucose 6-phosphate dehydrogenase | D-Glucose 6-phosphate + NADP+ ⇌ 6-phospho-D-glucono-1,5-lactone + H+ + NADPH | cytosol | 1.1.1.363, 1.1.1.49 | zwf | -
6-phosphogluconolactonase | 6-phospho-D-glucono-1,5-lactone + H2O → 6-Phospho-D-gluconate + H+ | cytosol | 3.1.1.31 | ybhE | -
6-phosphogluconate dehydratase | 6-Phospho-D-gluconate → 2-Dehydro-3-deoxy-D-gluconate 6-phosphate + H2O | cytosol | 4.2.1.12 | edd | -
2-dehydro-3-deoxy-phosphogluconate aldolase | 2-Dehydro-3-deoxy-D-gluconate 6-phosphate → Glyceraldehyde 3-phosphate + Pyruvate | cytosol | 4.1.2.14, 4.1.2.55 | eda | -
Transaldolase | Glyceraldehyde 3-phosphate + Sedoheptulose 7-phosphate ⇌ D-Erythrose 4-phosphate + D-Fructose 6-phosphate | cytosol | 2.2.1.2 | talA or talB | -
Sedoheptulose 1,7-bisphosphate D-glyceraldehyde-3-phosphate-lyase | Sedoheptulose 1,7-bisphosphate ⇌ Dihydroxyacetone phosphate + D-Erythrose 4-phosphate | cytosol | 4.1.2.13 | fba | -
Transketolase | D-Erythrose 4-phosphate + D-Xylulose 5-phosphate ⇌ D-Fructose 6-phosphate + Glyceraldehyde 3-phosphate | cytosol | 2.2.1.1 | tktB | -
Transketolase | Alpha-D-Ribose 5-phosphate + D-Xylulose 5-phosphate ⇌ Glyceraldehyde 3-phosphate + Sedoheptulose 7-phosphate | cytosol | 2.2.1.1 | tktB | -
Phosphofructokinase (s7p) | ATP + Sedoheptulose 7-phosphate → ADP + H+ + Sedoheptulose 1,7-bisphosphate | cytosol | 2.7.1.11 | pfkA | -
Phosphogluconate dehydrogenase | 6-Phospho-D-gluconate + NADP+ → CO2 + NADPH + D-Ribulose 5-phosphate | cytosol | 1.1.1.44, 1.1.1.351 | gnd | -
Ribulose 5-phosphate 3-epimerase | D-Ribulose 5-phosphate ⇌ D-Xylulose 5-phosphate | cytosol | 5.1.3.1 | rpe | -
Ribose-5-phosphate isomerase | Alpha-D-Ribose 5-phosphate ⇌ D-Ribulose 5-phosphate | cytosol | 5.3.1.6 | rpiA or rpiB | -

Genes: eda, edd, fba, zwf, gnd, pfkA, ybhE, rpe, rpiA, rpiB, talA, talB, tktB

Subsystem: Pentose Phosphate Pathway